CALCRL: pathway-derived functional interactions
Reactome functional interaction network. Organism: Homo sapiens.

- CALCRL is acted on by [catalysis, same complex, shared input] GNAS, GNB1, GNG2.
- CALCRL is acted on by [catalysis, shared input] ADORA2B.
- CALCRL is functionally linked, without direction, to [same complex, shared input] ADM, ADM2, CALCA, CALCB.
- CALCRL is functionally linked, without direction, to [same complex] RAMP1, RAMP2, RAMP3.